7tm c
Organism: Homo sapiens
Source: HPMR, functional category of intercellular communication
Parent category: receptor

Members (20):
- CASR, GABBR1, GABBR2, GPR156, GPRC5A, GPRC5B, GPRC5C, GPRC5D, GPRC6A, GRM1, GRM2, GRM3, GRM4, GRM5, GRM6, GRM7, GRM8, TAS1R1, TAS1R2, TAS1R3